Reaction: melatonin + [Reduced NADPH---hemoprotein reductase] + O2 = [Oxidized NADPH---hemoprotein reductase] + 6-hydroxymelatonin + H2O
Not balanced or not checked.

The same reaction in each source database:
- KEGG: Melatonin + [Reduced NADPH---hemoprotein reductase] + Oxygen <=> 6-Hydroxymelatonin + [Oxidized NADPH---hemoprotein reductase] + H2O

Names: melatonin,NADPH---hemoprotein reductase:oxygen oxidoreductase; unspecific monooxygenase
EC numbers: 1.14.14.1 (unspecific monooxygenase)
Source identifiers: KEGG R03629
MetaNetX MNXR148280
